Curated chemical-gene interactions, Comparative Toxicogenomics Database
Organism: Myodes glareolus

The compound results in decreased activity of protein:
- GSR (PMID 16674991)

Compound: Iron (MeSH D007501)
